Automatic matches of the figure's words to Homo sapiens gene names (unchecked): PLCE1, PLCG1, PLCG2, PLCB4, PLCB2, PLCB3, PLCB1, PLCD1, PLCZ1, PLCD4, PLCD3

Caption: A schematic model of the signal pathway of phot1- and phot2-dependent increase in [Ca2+]c in leaves of A. thaliana. phot1 and phot2 in the PM could mediate Ca2+ influx through a Ca2+ channel in the PM. phot2 alone induces CICR from internal Ca2+ stores through PLC-mediated signaling. In WT leaves, phot1 possibly increases the phot2-dependent PLC pathway and suppresses phot2-dependent Ca2+ influx from the apoplast. We describe the possibility in Discussion. See text for details.
Paper: phot1 and phot2 mediate blue light-induced transient increases in cytosolic Ca2+ differently in Arabidopsis leaves. Akiko Harada, et al. Proc Natl Acad Sci U S A. 2003 Jul 8;100(14):8583-8588. PMC166272, F5
Pathway figure: Schematic model of the signal pathway of phot1- and phot2-dependent increase in [Ca2+]c in leaves of A
